Pathway figure: Complement as driver of and therapeutic target in COVID-19
Paper: The state of complement in COVID-19. Behdad Afzali, et al. Nat Rev Immunol. 2022;22(2):77-84. PMC8672651, F1
Possible Homo sapiens genes, matched automatically to the figure's text: MASP1, MASP2, FH, C1S, C1R, ACE2, RELA, CD46

Caption: Schematic summary of the currently known contributions of complement to COVID-19. Severe acute respiratory syndrome coronavirus 2 (SARS-CoV-2) triggers direct or indirect activation of extracellular and/or intracellular complement pathways. SARS-CoV-2 envelope proteins activate the lectin pathway through binding to mannose-binding lectin (MBL) or the classical pathway through SARS-CoV-2-specific antibodies and C1q. Competition of SARS-CoV-2 with C3b-regulatory factor H (FH) for binding to heparan sulfate removes the inhibitory effects of factor H on C3, sustaining activation of the alternative pathway. Infection-induced type I interferon receptor (IFNAR) signalling through the Janus kinase (JAK)–signalling transducer and activator of transcription 1 (STAT1) pathway in type II pneumocytes induces production of intracellular complement factor B (FB) and C3, which seed an intracellular C3 convertase and cleavage-mediated activation of intracellular C3. Type II pneumocyte-generated C3 activation fragments engage cognate receptors (C3a–C3aR and C3b–CD46) on immune cells in the vicinity and induce their (hyper)activation. SARS-CoV-2-induced complement activation in the capillaries increases C5a generation. C5a potentiates activation of leukocytes and neutrophils, their adhesion to endothelial cells, their production of proinflammatory cytokines and/or the formation of local neutrophil extracellular traps (NETs). SARS-CoV-2-primed endothelial cells upregulate C5a receptor 1 (C5aR1) expression and become vulnerable to pathological C5a activation and insertion of the membrane attack complex (MAC), which cumulatively cause endothelial cell death and loss of thromboresistance. Simultaneously, complement induces platelet activation (mostly via action of the MAC) and activation of the coagulation cascade (mostly via action of MBL-associated serine protease 1 (MASP1) or MASP2), supporting detrimental thrombus formation. Current pharmacological interventions with specific complement targets are depicted. These include antivirals and JAK or STAT inhibitors, which reduce infection-induced extracellular and intracellular complement activation, and drugs that block MASP1 or MASP2 activity and classical pathway and C5 activation. Several therapeutics aim at inhibiting C3 and C5 activation fragments, and one inhibitory antibody blocks C5aR1 stimulation. ACE2, angiotensin-converting enzyme 2; IRF, interferon regulatory factor; RELA, nuclear factor-κB p65 subunit.
